Ortholog: excinuclease Cho
KEGG ortholog K05984
Symbol: cho
EC: 3.1.25.-

## Functional classification
KEGG Orthology (KO) > Brite Hierarchies > Protein families: genetic information processing > DNA repair and recombination proteins
DNA repair and recombination proteins > Prokaryotic type > SSBR (single strand breaks repair) > NER (nucleotide excision repair) > GGR (global genome repair) factors

## Genes in model organisms
Escherichia coli K-12 MG1655: cho

## Cross-references
COG: COG0322

## References
Moolenaar GF et al. Cho, a second endonuclease involved in Escherichia coli nucleotide excision repair. Proc Natl Acad Sci U S A 99:1467-72 (2002) doi:10.1073/pnas.032584099
